Tug1 (MGI:MGI:2144114)
Organism: Mus musculus
Type: Gene Ontology causal activity model

Annotated activities:
- Tug1 has cis-regulatory region sequence-specific DNA binding; input Ppargc1a [PMID 27760051]
- Tug1 acts causally upstream of or within regulation of gene expression [PMID 26034286, PMID 32894169]
- Tug1 acts causally upstream of or within spermatogenesis [PMID 32894169]
- Tug1 acts causally upstream of or within mitochondrion organization [PMID 27760051]
- Tug1 acts causally upstream of or within positive regulation of gene expression (input Ppargc1a) [PMID 27760051]
- Tug1 acts causally upstream of or within photoreceptor cell development [PMID 15797018]
- Tug1 has protein binding; input Ppargc1a [PMID 27760051]
Other statements:
- Tug1 (located in cytoplasm) [PMID 27760051]
- Tug1 (located in cytoplasm) [PMID 32894169]
- Tug1 (located in nucleus) [PMID 27760051]
- Tug1 (located in nucleus) [PMID 32894169]